buprofezin
Danio rerio, Comparative Toxicogenomics Database, MeSH C083997

Buprofezin results in increased expression of mRNA:
- cyp26a1, cyp26c1, dhrs3a, dhrs3b (PMID 38237923)

Effects on cell and tissue processes:
- buprofezin affects adult locomotory behavior (PMID 38237923)
- buprofezin affects larval locomotory behavior (PMID 38237923)
- buprofezin results in decreased social behavior (PMID 38237923)
